MNXR161499: Phospholipid: diacylglycerol acyltransferase (16:1(9Z)/16:0/18:2(9Z,12Z))

Reaction: 1,2-Diacyl-sn-glycerol(16:1(9Z)/16:0) + Phosphatidylethanolamine(14:0/18:2(9Z,12Z)) = Triacylglycerol (16:1(9Z)/16:0/18:2(9Z,12Z)) + 1-tetradecanoyl-sn-glycero-3-phosphoethanolamine
Not balanced or not checked.
Compounds:
- 1,2-Diacyl-sn-glycerol(16:1(9Z)/16:0) (MNXM1091520; biggM:12dgr1619Z160)
- Phosphatidylethanolamine(14:0/18:2(9Z,12Z)) (MNXM1093839; biggM:pe140182n6)
- Triacylglycerol (16:1(9Z)/16:0/18:2(9Z,12Z)) (MNXM1094192; biggM:tag1619Z160182n6)
- 1-tetradecanoyl-sn-glycero-3-phosphoethanolamine (MNXM1369092; chebi:84299), C19H40NO7P, charge 0, SMILES CCCCCCCCCCCCCC(=O)OC[C@@H](O)COP(=O)([O-])OCC[NH3+]

The same reaction in each source database:
- BiGG PLDAGAT_HDE_PALM_LNA_PE_9_c (Phospholipid: diacylglycerol acyltransferase (16:1(9Z)/16:0/18:2(9Z,12Z))): 1-Acyl-sn-glycero-3-phosphoethanolamine (n-C14:0) + Triacylglycerol (16:1(9Z)/16:0/18:2(9Z,12Z)) = 1,2-Diacyl-sn-glycerol(16:1(9Z)/16:0) + Phosphatidylethanolamine(14:0/18:2(9Z,12Z))
